Candidate Homo sapiens genes, from OCR of the figure and alias matching: TLR2, MYD88, UBXN7, VCP, RELB
Candidate Mus musculus genes, from OCR of the figure and alias matching: Tlr2, Myd88, Ubxn7, Vcp, Relb

Caption: The effect of other HBV proteins on NF-κB pathway. a. HBx induces phosphorylation of IκBα and decrease of p105 to activate the NF-κB pathway; b. HBx prevents nuclear IκBα from reassociating with DNA-bound NF-κB; c. HBx induces the degradation UNXN7 to stimulate the NF-κB pathway; d. HBx interacts with VCP to accelerate the degradation of IκBα, leading to the activation of the NF-κB pathway; e. HBx forms a ternary complex with p22-FLIP and NEMO to stimulate the NF-κB pathway; f. HBx interacts with p65 and promotes NF-κB subunits nuclear translocation; g. HBx activates the NF-κB pathway through up-regulation of TAK1; h. HBeAg suppresses the NF-κB activation by suppressing TAK1-NEMO interaction and decreasing the ubiquitination of NEMO; i/j. HBeAg activates or inhibits the NF-κB pathway through TLR2; k. HBeAg increases the phosphorylation of IKKα to stimulate the NF-κB pathway; l. HBcAg stimulates the PKC/NF-κB signaling pathway; m. HBcAg activates the NF-κB pathway through TLR2; n. HBV Pol interacts with Hsp90β to inhibit the phosphorylation of IKK complex, suppressing the NF-κB pathway, HBV Pol can also inhibit nuclear translocation of NF-κB dimers in the non-canonical pathway
Paper: New Insights into the Role of NF-κB in Hepatitis B Virus Infection. Shana Halemubieke, et al. Int J Biol Sci. 2026;22(5). PMC12965250, F3
Pathway figure: Effect of other HBV proteins on NFKB pathway
